# GOPC
Organism: Homo sapiens
Identifier: Q9HD26
Protein name: Golgi-associated PDZ and coiled-coil motif-containing protein

Regulation collected from pathway and interaction resources:
1. GOLGA3 (Golgin subfamily A member 3) activates GOPC [HINT, HPRD, InnateDB, SIGNOR; PMID 15951434, 33961781]
2. AR (Androgen receptor) regulates transcription of GOPC [HTRIdb; PMID 20610535]
3. FOXP3 (Forkhead box protein P3) regulates transcription of GOPC [HTRIdb; PMID 20554955]
4. Binding partners, no direction known: ASIC3 [HPRD, Lit-BM-17; PMID 15317815]; CCDC102B [HuRI, IntAct; PMID 32296183]; CSPG5 [HPRD, Lit-BM-17; PMID 12885772]; FOXO6 [KEGG]; GOPC [HINT, HPRD, Lit-BM-17; PMID 11162552, 23243314, 24210758, 25136860, 31697075]; GRID2 [HPRD, Lit-BM-17; PMID 12372286]; RHOQ [HINT, HPRD, Lit-BM-17; PMID 11162552]; SSNA1 [HINT, IntAct; PMID 33961781, 25416956]; SSTR5 [HINT, HPRD, InnateDB; PMID 16012170, 16263117, 18754678]; STX6 [HPRD, SPIKE; PMID 11384996, 16189514]; VIM [HPRD, SPIKE; PMID 16189514]; VTN [HuRI, IntAct; PMID 25416956, 31515488]; ZBTB49 [HuRI, IntAct; PMID 25416956, 29892012, 31515488]

Intercellular roles and location: intracellular